Curated chemical-gene interactions, Comparative Toxicogenomics Database
Organism: Aedes aegypti

Interactions in context:
- PARA protein affects the susceptibility to the compound (PMID 29064635)

Compound: fenfluthrin (MeSH C047220)
